# SND1 (staphylococcal nuclease and tudor domain containing 1)

Organism: Homo sapiens
Source: TRRUST v2
Content: regulatory links found by sentence-based text mining and checked by hand

Activated targets (1):
- AGTR1 (angiotensin II receptor type 1): PMID 18603592
